An enzyme

[Reaction]
- ATP + [myosin heavy-chain] = ADP + [myosin heavy-chain] phosphate

[Reactions in KEGG]
- ATP + Myosin heavy chain <=> ADP + Myosin heavy-chain phosphate (R04023)

[Substrates]
- ATP; [myosin heavy-chain]

[Products]
- ADP; myosin heavy-chain phosphate

Name of this enzyme: myosin-heavy-chain kinase
EC 2.7.11.7
Class: Transferases > Transferring phosphorus-containing groups > Protein-serine/threonine kinases
Systematic name: ATP:[myosin heavy-chain] O-phosphotransferase
Also called: ATP:myosin-heavy-chain O-phosphotransferase; calmodulin-dependent myosin heavy chain kinase; MHCK; MIHC kinase; myosin heavy chain kinase; myosin I heavy-chain kinase; myosin II heavy-chain kinase; [myosin-heavy-chain] kinase; myosin heavy chain kinase A; STK6

[Comment]
- The enzyme from Dictyostelium sp. (slime moulds) brings about phosphorylation of the heavy chains of Dictyostelium myosin, inhibiting the actin-activated ATPase activity of the myosin. One threonine residue in each heavy chain acts as acceptor. While the enzyme from some species is activated by actin, in other cases Ca2+/calmodulin are required for activity.

[Orthologs]
- myosin-heavy-chain kinase (K08240)

[History]
- EC 2.7.11.7 created 1990 as EC 2.7.1.129, transferred 2005 to EC 2.7.11.7

[References]
- Cote GP and Bukiejko U. Purification and characterization of a myosin heavy chain kinase from Dictyostelium discoideum. J Biol Chem 262:1065-72 (1987) PMID:3027076
- Hammer JA 3rd et al. Purification and characterization of a myosin I heavy chain kinase from Acanthamoeba castellanii. J Biol Chem 258:10168-75 (1983) PMID:6309772
- Rieker JP et al. Purification and characterization of a calmodulin-dependent myosin heavy chain kinase from intestinal brush border. J Biol Chem 262:15262-8 (1987) PMID:2822719
- Ravid S and Spudich JA. Myosin heavy chain kinase from developed Dictyostelium cells. Purification and characterization. J Biol Chem 264:15144-50 (1989) PMID:2549052
- Brzeska H et al. Substrate specificity of Acanthamoeba myosin I heavy chain kinase as determined with synthetic peptides. J Biol Chem 265:16138-44 (1990) PMID:2168881
- Ravid S and Spudich JA. Membrane-bound Dictyostelium myosin heavy chain kinase: a developmentally regulated substrate-specific member of the protein kinase C family. Proc Natl Acad Sci U S A 89:5877-81 (1992) PMID:1321427
- Futey LM et al. Structural analysis of myosin heavy chain kinase A from Dictyostelium. Evidence for a highly divergent protein kinase domain, an amino-terminal coiled-coil domain, and a domain homologous to the beta-subunit of heterotrimeric G proteins. J Biol Chem 270:523-9 (1995) PMID:7822274
- Szczepanowska J et al. Effect of mutating the regulatory phosphoserine and conserved threonine on the activity of the expressed catalytic domain of Acanthamoeba myosin I heavy chain kinase. Proc Natl Acad Sci U S A 95:4146-51 (1998) PMID:9539704
- Egelhoff TT et al. Actin activation of myosin heavy chain kinase A in Dictyostelium: a biochemical mechanism for the spatial regulation of myosin II filament disassembly. J Biol Chem 280:2879-87 (2005) PMID:15545285
